# Chlamydial pneumonia
KEGG disease H00351
Category: Bacterial infectious disease

Chlamydophila (Cp.) pneumoniae is an obligate intracellular bacteria that causes human respiratory infections. Most acute respiratory infections are asymptomatic or mildly symptomatic. Repeated or prolonged exposure to Cp. pneumoniae is associated with asthmatic bronchitis and asthma, and chronic infection can contribute to the development of adult-onset asthma.

[Pathogens]
  Chlamydophila pneumoniae

[Classification]
  Human diseases in ICD-11 classification > 12 Diseases of the respiratory system > Lung infections > CA40  Pneumonia
  Genome-based classification of infectious diseases > Bacterial infections > Infections caused by chlamydia
  Infectious diseases by law in Japan [br08406.html]

[Cross-references]
  ICD-11: CA40.00
  MeSH: D061387

[References]
  Rohde G et al. Chlamydial zoonoses. Dtsch Arztebl Int 107:174-80 (2010) doi:10.3238/arztebl.2010.0174
  Hahn DL et al. Association of Chlamydia pneumoniae (strain TWAR) infection with wheezing, asthmatic bronchitis, and adult-onset asthma. JAMA 266:225-30 (1991) PMID:2056624
